References for The Sugar Porin (SP) Family (TC 1.B.3)
=====================================================

Andersen, C., B. Rak, and R. Benz. (1999). The gene bglH present in the bgl operon of Escherichia coli, responsible for uptake and fermentation of β-glucosides encodes for a carbohydrate-specific outer membrane porin. Mol. Microbiol. 31: 499-510.
Anderson, D.M., K.M. Anderson, C.L. Chang, C.A. Makarewich, B.R. Nelson, J.R. McAnally, P. Kasaragod, J.M. Shelton, J. Liou, R. Bassel-Duby, and E.N. Olson. (2015). A micropeptide encoded by a putative long noncoding RNA regulates muscle performance. Cell 160: 595-606.
Dutzler, R., Y.F. Wang, P.J. Rizkallah, J.P. Rosenbusch and T. Schirmer (1996). Crystal structures of various maltooligosaccharides bound to maltoporin reveal a specific sugar translocation pathway. Structure 4: 127-134.
Gerken, H., D. Shetty, B. Kern, L.J. Kenney, and R. Misra. (2024). Effects of pleiotropic and alleles of on envelope stress and antibiotic sensitivity. J. Bacteriol. 206: e0017224.
Hardesty, C., C. Ferran and J.M. DiRenzo (1991). Plasmid-mediated sucrose metabolism in Escherichia coli: characterization of scrY, the structural gene for a phosphoenolpyruvate-dependent sucrose phosphotransferase system outer membrane porin. J. Bacteriol. 173: 449-456.
Jeanteur, D., J.H. Lakey and F. Pattus (1991). The bacterial porin superfamily: sequence alignment and structure prediction. Mol. Microbiol. 5: 2153-2164.
Jeanteur, D., J.H. Lakey and F. Pattus (1994). The porin superfamily: diversity and common features. In: Bacterial Cell Wall. Edited by Ghuysen, J.M., Hakenbeck, R. Elsevier, Amsterdam, pp. 363-380.
Kim, B.H., C. Andersen, J. Kreth, C. Ulmke, K. Schmid, and R. Benz. (2002). Site-directed mutagenesis within the central constriction site of ScrY (sucroseporin): effect on ion transport and comparison of maltooligosaccharide binding to LamB of Escherichia coli. J. Membr. Biol. 187: 239-253.
Lin, X.M., M.J. Yang, H. Li, C. Wang, and X.X. Peng. (2014). Decreased expression of LamB and Odp1 complex is crucial for antibiotic resistance in Escherichia coli. J Proteomics 98: 244-253.
Löwe, H., P. Sinner, A. Kremling, and K. Pflüger-Grau. (2018). Engineering sucrose metabolism in Pseudomonas putida highlights the importance of porins. Microb Biotechnol. [Epub: Ahead of Print]
Meyer, J.E.W., M. Hofnung and G.E. Schulz (1997). Structure of maltoporin from Salmonella typhimurium ligated with a nitrophenyl-maltotrioside. J. Mol. Biol. 266: 761-775.
Mulvihill, E., M. Pfreundschuh, J. Thoma, N. Ritzmann, and D.J. Müller. (2019). High-Resolution Imaging of Maltoporin LamB while Quantifying the Free-Energy Landscape and Asymmetry of Sugar Binding. Nano Lett. [Epub: Ahead of Print]
Nelson, B.R., C.A. Makarewich, D.M. Anderson, B.R. Winders, C.D. Troupes, F. Wu, A.L. Reese, J.R. McAnally, X. Chen, E.T. Kavalali, S.C. Cannon, S.R. Houser, R. Bassel-Duby, and E.N. Olson. (2016). Muscle physiology. A peptide encoded by a transcript annotated as long noncoding RNA enhances SERCA activity in muscle. Science 351: 271-275.
Nikaido, H. (1992). Porins and specific channels of bacterial outer membranes. Mol. Microbiol. 6: 435-442.
Schirmer, T., T.A. Keller, Y.F. Wang and J.P. Rosenbusch (1995). Structural basis for sugar translocation through maltoporin channels at 3.1 Å resolution. Science 267: 512-514.
Schulz, G.E. (1996). Porins: general to specific, native to engineered passive pores. Curr. Opin. Struc. Biol. 6: 485-490.
Sun, L., F. Bertelshofer, G. Greiner, and R.A. Böckmann. (2016). Characteristics of Sucrose Transport through the Sucrose-Specific Porin ScrY Studied by Molecular Dynamics Simulations. Front Bioeng Biotechnol 4: 9.
Wang, Y.F., R. Dutzler, P.J. Rizkallah, J.P. Rosenbusch and T. Schirmer (1997). Channel specificity: structural basis for sugar discrimination and differential flux rates in maltoporin. J. Mol. Biol. 272: 56-63.